TM7SF2 (Delta(14)-sterol reductase TM7SF2, Q8WMV1, 1), Bos taurus
============================================================

Lipid metabolism enzyme curated in SwissLipids (SLP:000001301). Curated reactions: 3.

1. 5alpha-cholest-8,14-dien-3beta-ol + NADPH + H+ => NADP+ + 5alpha-cholest-8-en-3beta-ol (RHEA:46457)
2. NADPH + 4,4-dimethyl-8,14-cholestadien-3beta-ol + H+ => NADP+ + 4,4-dimethyl-5alpha-cholest-8-en-3beta-ol (RHEA:46813)
3. 4,4-dimethyl-5alpha-cholesta-8,14,24-trien-3beta-ol + NADPH + H(+) => 4,4-dimethyl-5alpha-cholesta-8,24-dien-3beta-ol + NADP(+) (RHEA:18563)